MNXR123410: reaction in the MetaNetX namespace

Reaction: D-glyceraldehyde 3-phosphate + H2O = D-glyceraldehyde + phosphate
Mass and charge balanced.
Compounds:
- D-glyceraldehyde 3-phosphate (MNXM1372045; chebi:59776), C3H5O6P, charge -2, SMILES O=C[C@H](O)COP(=O)([O-])[O-]
- H2O (WATER; mnx:WATER), H2O, charge 0, SMILES [H]O[H]
- D-glyceraldehyde (MNXM435; chebi:17378), C3H6O3, charge 0, SMILES O=C[C@H](O)CO
- phosphate (MNXM9; chebi:43474), HO4P, charge -2, SMILES [H]OP(=O)([O-])[O-]
EC numbers: 3.1.3

The same reaction in each source database:
- MetaCyc RXN0-7250: D-glyceraldehyde 3-phosphate + H2O => D-glyceraldehyde + phosphate
- ModelSEED rxn42840: H2O + Glyceraldehyde3-phosphate = Phosphate + D-Glyceraldehyde
